# cis-4,5-dihydroxycyclohexa-1(6),2-diene-1,2-dicarboxylate:NAD+ oxidoreductase
KEGG reaction R05275

Equation
cis-4,5-Dihydroxycyclohexa-1(6),2-diene-1,2-dicarboxylate + NAD+ <=> 4,5-Dihydroxyphthalate + NADH + H+

Compounds
  NAD+ (C00003, C21H28N7O14P2)
  NADH (C00004, C21H29N7O14P2)
  H+ (C00080, H)
  4,5-Dihydroxyphthalate (C03233, C8H6O6)
  cis-4,5-Dihydroxycyclohexa-1(6),2-diene-1,2-dicarboxylate (C04783, C8H8O6)

Substrate-product pairs
  NAD+ / NADH (RC00001)
  4,5-Dihydroxyphthalate / cis-4,5-Dihydroxycyclohexa-1(6),2-diene-1,2-dicarboxylate (RC00386)

Pathways
  Polycyclic aromatic hydrocarbon degradation (map00624)
  Metabolic pathways (map01100)
  Microbial metabolism in diverse environments (map01120)
  Degradation of aromatic compounds (map01220)

Modules
  Phthalate degradation, phthalate => protocatechuate (M00623)

Enzymes
  phthalate 4,5-cis-dihydrodiol dehydrogenase (EC 1.3.1.64)

Orthologs
  phthalate 4,5-cis-dihydrodiol dehydrogenase (pht4, K18067)

Cross-references
  RHEA: 13840
